Organism: Mus musculus

Ligands in cell-cell communication lists:
- Rb1 (Retinoblastoma-associated protein): listed by Ding 2016

Receptor: Dnmt3a
Protein name: DNA (cytosine-5)-methyltransferase 3A